peroxyureidoacrylate / ureidoacrylate amido hydrolase (Putative isochorismatase family protein rutB, rutB, UniProt P75897)

Organism: Escherichia coli K-12
EC: 3.5.1.110

Function:
Involved in hydrolase activity, acting on carbon-nitrogen (but not peptide) bonds, in linear amides. Makes part of the rut operon, which is required for the utilization of pyrimidines as sole nitrogen source.

Reactions catalysed:
Peroxyaminoacrylate + Water => 3-Aminoacrylate + Carbamic acid + Hydrogen Ion